Organism: Homo sapiens

Regulation collected from pathway and interaction resources:
1. hsa-miR-135b-5p targets the mRNA of [this gene product] [miRTarBase; PMID 23623609]

Intercellular roles and location: intracellular, receptor, transmembrane

Target: MTCH2
Identifier: Q9Y6C9
Protein name: Mitochondrial carrier homolog 2